Relations of Homo sapiens NSRP1 in Comparative Toxicogenomics Database, through Pathway Commons
This database curates links between chemicals and genes. Its gene-to-gene pairs are inferred by rule, often only because both genes are linked to the same chemical, so the cited papers may not show a direct effect.

NSRP1 has its state changed by OGA.
NSRP1 is affected by FR900359 [PMID 37730182]; Lactic Acid [PMID 30851411]; N(alpha)-methyl-L-tryptophan [PMID 31054353]; Resveratrol [PMID 23557933]; acrolein [PMID 32845096]; benzo[a]pyrene [PMID 27901495]; cadmium atom [PMID 24376830, 35301059]; caffeine [PMID 35688186]; cisplatin [PMID 27392435]; clorgyline [PMID 19691856]; coumarin [PMID 35688186]; cyclosporin A [PMID 20106945, 25562108]; cylindrospermopsin [PMID 24921660]; dicrotophos [PMID 28302478]; enzyme inhibitor [PMID 23301498]; ozone [PMID 32845096]; phenobarbital [PMID 19159669]; quercetin [PMID 21632981]; ribonucleotide; valproic acid [PMID 25979313, 29154799].